Pathway figure: Inter-relationship between ER and cell wall stress response in yeast
Paper: The cell wall and endoplasmic reticulum stress responses are coordinately regulated in Saccharomyces cerevisiae. Damian J Krysan. Commun Integr Biol. 2009 May-Jun;2(3):233-235. PMC2717530, F1
Possible Homo sapiens genes, matched automatically to the figure's text: ERN1, RIMS1, MID2, SDCBP2

Caption: Inter-relationship between ER and cell wall stress response in yeast. Cell wall and ER stress both activate cell wall and unfolded protein (UPR) genes through the cell wall integrity MAP kinase pathway and UPR pathways. Pathways with dashed lines involve intermediate steps with unclear mechanisms.
